Possible Homo sapiens genes, matched automatically to the figure's text: WTAP, GHR, NPY, ATF1, ATF2, ATF4, JUNB, JUND, CD74, PDX1, CREM, HLA-DPB1, KIF2A

Caption: Biological network representing the bipolar disorder p-value ranking. The network was generated using Ingenuity Systems Pathway analysis. The darker the red the more significant the correlation with the disease.
Paper: Combining gene expression, demographic and clinical data in modeling disease: a case study of bipolar disorder and schizophrenia. Jan Struyf, et al. BMC Genomics. 2008;9:531-531. PMC2628394, F16
Pathway figure: Biological network representing the bipolar disorder p-value ranking
